Spermidine biosynthesis in Thermus thermophilus (strain ATCC BAA-163 / DSM 7039 / HB27)

Class: Amine and polyamine biosynthesis

Member: N(1)-aminopropylagmatine ureohydrolase, gene TT_C0764, UniProt Q72JK8, EC 3.5.3.24
  N(1)-(3-aminopropyl)agmatine + H2O = urea + spermidine [RHEA:35827] PMID:15983049
  Cofactors: Mn(2+)
  Function: Involved in the biosynthesis of polyamines which are thought to support the growth of thermophilic microorganisms under high-temperature conditions. It seems that long-chain and branched-chain of polyamines effectively stabilize DNA and RNA, respectively. Catalyzes the decarboxylation of N1-(3-aminopropyl)agmatine to yield spermidine and urea. Does not act on agmatine.
  Evidence for the pathway: experimental (PMID:20675472)

Sub-pathway: spermidine from putrescine
Step 1 of 1: Polyamine aminopropyltransferase, gene speE (TT_C0472), UniProt Q72K55, EC 2.5.1.16
  S-adenosyl 3-(methylsulfanyl)propylamine + putrescine = S-methyl-5'-thioadenosine + spermidine + H(+) [RHEA:12721]
  Location: Cytoplasm
  Evidence for the pathway: by sequence model
